Schematic diagram illustrating the mechanisms by which ASFV regulates nucleotide synthesis precursors through multiple pathways
African swine fever virus hijacks host pyrimidine metabolism to promote viral replication. Zebu Song, et al. J Virol. 2025 Nov;99(11). PMC12645960, F8

Schematic diagram illustrating the mechanisms by which ASFV regulates nucleotide synthesis precursors through multiple pathways. ASFV reprograms host central carbon and nitrogen metabolism to fuel de novo pyrimidine nucleotide synthesis. First, ASFV activates the PPP, diverting glucose-derived flux to generate R5P, which is essential for nucleotide backbone synthesis. Second, ASFV upregulates the expression of the glutamine transporter SLC1A5, enhancing cellular glutamine uptake. Imported glutamine serves dual roles: (i) as a nitrogen donor for nucleotide biosynthesis, and (ii) as a carbon source, being converted to α-KG via glutaminolysis. α-KG enters the TCA cycle and is further converted by GOT1 to produce aspartate, which is required for pyrimidine ring formation. Together, these pathways ensure an adequate supply of nucleotide precursors to support ASFV DNA replication and gene expression. Viral hijacking of host metabolism thus represents a coordinated strategy to sustain robust viral replication

Automatic matches of the figure's words to Homo sapiens gene names (unchecked): SLC1A5, GOT1, GOT2
